Pathway figure: Carbohydrate and energy metabolism pathway
Paper: Downstream components of the calmodulin signaling pathway in the rice salt stress response revealed by transcriptome profiling and target identification. Worawat Yuenyong, et al. BMC Plant Biol. 2018;18:335. PMC6282272, F7

Caption: Carbohydrate and energy metabolism pathway consisting of sucrose-starch metabolism, glycolysis and the TCA cycle show the gene expression level and function in metabolism. The left box shows the log2-fold change of comparisons of WT and the transgenic plants under normal conditions, and the right box represents the log2-fold change under salt stress conditions
